MNXR153189: Chlorophyllase

Reaction: phytol + Chlorophyllide a = Chlorophyll a + H2O
Not balanced or not checked.
Compounds:
- phytol (MNXM2712; chebi:17327), C20H40O, charge 0, SMILES C/C(=C\CO)CCC[C@H](C)CCC[C@H](C)CCCC(C)C
- Chlorophyllide a (MNXM735405; biggM:chlld)
- Chlorophyll a (MNXM736583; biggM:cholphya)
- H2O (WATER; mnx:WATER), H2O, charge 0, SMILES [H]O[H]
EC numbers: 3.1.1.14 (chlorophyllase)

The same reaction in each source database:
- BiGG CHLASE (Chlorophyllase): Chlorophyllide a + Phytol = Chlorophyll a + H2O H2O
